Physostigmine
Schistosoma haematobium, Comparative Toxicogenomics Database, MeSH D010830

Physostigmine results in decreased activity of protein:
- ACHE (PMID 15811534)
